Curated chemical-gene interactions, Comparative Toxicogenomics Database
Organism: Mus musculus

The compound results in increased secretion of protein:
- Ccl2, Csf2, Il6 (PMID 29484482)

Interactions in context:
- CCR2 protein affects the susceptibility to the compound (PMID 29484482)

Effects on cell and tissue processes:
- [CCR2 protein affects the susceptibility to the compound] which affects cell growth, in Extracellular Fluid, Macrophages (PMID 29484482)
- the compound results in decreased cell growth, in Extracellular Fluid, Macrophages (PMID 29484482)
- the compound results in decreased cell growth, in Macrophages, Alveolar (PMID 29484482)
- the compound results in increased cell growth, in Lung, Extracellular Fluid, Macrophages (PMID 29484482)
- the compound results in increased positive regulation of cell death, in Macrophages, Cell Line (PMID 25527823)

Compound: indium tin oxide (MeSH C109984)
